# Dicarboxylate/Amino Acid:Cation (Na+ or H+) Symporter (DAACS)
Organism: Homo sapiens
Source: TCDB, family

Members (7):
- SLC1A1, SLC1A2, SLC1A3, SLC1A4, SLC1A5, SLC1A6, SLC1A7